Possible Homo sapiens genes, matched automatically to the figure's text: SETX, SYNE1, DNMT3B, DNAJC7, TUBA4A, TRPM7, NEFL, ATG2B, TUBB3, ATG13, TUBB2A, TUBA8, DNAH17, TUBB4A, DNAH9, TUBB2B, ITGB5, ITGB3, TUBB, PRKCB, GRIA4, PLXNA2, RPS8, ITSN1, FBL, ORAI3, LIMCH1, AP3B2, SCAPER, SETD5, NUDT18, DDX42, TUBA1B, NEXN
Possible Mus musculus genes, matched automatically to the figure's text: Setx, Syne1, Dnmt3b, Dnajc7, Tuba4a, Trpm7, Nefl, Atg2b, Tubb3, Atg13, Tubb2a, Tuba8, Dnah17, Tubb4a, Dnah9, Dnah7b, Tubb2b, Itgb5, Itgb3, Prkcb, Tubb4b, Tubb6, Gria4, Plxna2, Rps8, Itsn1, Fbl, Orai3, Limch1, Ap3b2, Scaper, Setd5, Nudt18, Ddx42, Tuba1b, Nexn

Caption: Nicotine and ALS-associated microglial proteomes. (A) KEGG pathway enrichment analysis of proteins significantly altered in nicotine-treated male relative to female microglia. Bubble size reflects protein count and color indicates the false discovery rate (FDR). Enrichment was performed using STRING’s built-in tool with a confidence interaction score of 0.9 and an FDR threshold of 0.01. (B) Protein–protein interaction (PPI) network showing connectivity among KEGG-enriched proteins. Asterisks indicate pathway associations (gap junction, purple; phagosome, green; Huntington’s disease (HD), red; Amyotrophic Lateral Sclerosis (ALS), yellow). (C) Venn diagram showing the overlap between significantly altered nicotine-responsive proteins (male microglia relative to female) and the ALS database (ALSoD). Seven overlapping proteins were identified (shown in red). (D) Venn diagram showing the overlap between significantly altered nicotine-responsive proteins (male microglia relative to female) and microglia transcriptome data from an ALS mouse model. Eighteen overlapping proteins were identified (shown in red)
Paper: Microglial
Adaptations to Chronic Nicotine in the
Cerebellum: Proteomic Evidence for Neuroimmune Vulnerability. Aya Nusir, et al. J Proteome Res. 2026 Mar 30;25(5). PMC13140143, F8
Pathway figure: Nicotine and ALS-associated microglial proteomes
